Pathway: adenosylcobalamin biosynthesis
Organism: Shewanella baltica (strain OS155 / ATCC BAA-1091)

Class: Cofactor biosynthesis

Sub-pathway: adenosylcobalamin from cob(II)yrinate a,c-diamide
Step 7 of 7: Adenosylcobinamide-GDP ribazoletransferase, gene cobS (Sbal_3363), UniProt A3D7X7, EC 2.7.8.26
  alpha-ribazole + adenosylcob(III)inamide-GDP = adenosylcob(III)alamin + GMP + H(+) [RHEA:16049]
  alpha-ribazole 5'-phosphate + adenosylcob(III)inamide-GDP = adenosylcob(III)alamin 5'-phosphate + GMP + H(+) [RHEA:23560]
  Cofactors: Mg(2+)
  Location: Cell inner membrane; Multi-pass membrane protein
  Evidence for the pathway: by sequence model
